BAIAP2
Type: protein
Organism: Homo sapiens
Identifier: Q9UQB8
Protein name: BAR/IMD domain-containing adapter protein 2

Curated causal relations that act on it:
1. CDC42 (Cell division control protein 42 homolog) up-regulates the activity of BAIAP2 by binding.
  Evidence (PMID 11696321; Homo sapiens, fibroblast): We conclude that the interaction of Cdc42 with the partial CRIB motif of IRSp53 relieves an intramolecular, autoinhibitory interaction with the N terminus, allowing the recruitment of Mena to the IRSp53 SH3 domain. This IRSp53:Mena complex initiates actin filament assembly into filopodia.
2. RAC1 (Ras-related C3 botulinum toxin substrate 1) up-regulates BAIAP2 by binding.
  Evidence (PMID 11130076; Homo sapiens): Here we demonstrate that irsp53, a substrate for insulin receptor with unknown function, is the 'missing link' between rac and wave. Activated rac binds to the amino terminus of irsp53, and carboxy-terminal src-homology-3 domain of irsp53 binds to wave to form a trimolecular complex.
3. RAC1 (Ras-related C3 botulinum toxin substrate 1) up-regulates the activity of BAIAP2 by binding.
  Evidence (PMID 19171758; Mus musculus, NIH-3T3 cell): In this study, we report that Kank disrupts the function of active Rac1 through IRSp53. The binding between IRSp53 and Kank inhibits the association of active Rac1 with IRSp53 rather than the association of active cdc42 with IRSp53. Kank inhibits the formation of lamellipodia and membrane ruffles induced by active Rac1 in NIH3T3 cells.
4. KANK1 (KN motif and ankyrin repeat domain-containing protein 1) down-regulates the activity of BAIAP2 by binding.
  Evidence (PMID 19171758; Mus musculus, NIH-3T3 cell): In this study, we report that Kank disrupts the function of active Rac1 through IRSp53. The binding between IRSp53 and Kank inhibits the association of active Rac1 with IRSp53 rather than the association of active cdc42 with IRSp53. Kank inhibits the formation of lamellipodia and membrane ruffles induced by active Rac1 in NIH3T3 cells. Kank interacts with IRSp53 through their coiled-coil domains. Kank affected the interaction between IRSp53 and Rac1 and partially affected that between IRSp53 and cdc42 (Fig. 3).
5. AMPK (complex: PRKAB2, PRKAG1, PRKAA2, PRKAA1, PRKAG3, PRKAG2, PRKAB1) down-regulates BAIAP2 by phosphorylation at Ser366 (KTLPRSSsMAAGLER).
  Evidence (PMID 19933840; Homo sapiens): Using this approach for ppp1r12c, baiap2, and cdc27, we found that mutation of a single serine to alanine (s452, s366, and s379 respectively) resulted in almost a complete loss of ampk phosphorylation in these proteins. Termination of irsp53 function is suggested to occur following cdc42 dissociation, kinase phosphorylation of t340 and t360, and subsequent 14-3-3 binding, which competes for sh3 partners, thus allowing filopodial retraction
  Evidence (PMID 22137581; Homo sapiens): Using this approach for ppp1r12c, baiap2, and cdc27, we found that mutation of a single serine to alanine (s452, s366, and s379 respectively) resulted in almost a complete loss of ampk phosphorylation in these proteins. Termination of irsp53 function is suggested to occur following cdc42 dissociation, kinase phosphorylation of t340 and t360, and subsequent 14-3-3 binding, which competes for sh3 partners, thus allowing filopodial retraction
6. MARK2 (Serine/threonine-protein kinase MARK2) down-regulates the activity of BAIAP2 by phosphorylation at Ser366 (KTLPRSSsMAAGLER).
  Evidence (PMID 21282462; Homo sapiens): Par1b directly phosphorylates IRSp53 on S366 in cell lysates and stimulates phosphorylation on S453/3/5 via an indirect mechanism. These data are consistent with a scenario in which Par1b phosphorylation inhibits IRSp53 function.
7. PRKAA2 (5'-AMP-activated protein kinase catalytic subunit alpha-2) down-regulates BAIAP2 by phosphorylation at Ser366 (KTLPRSSsMAAGLER); acting in AMPK.
  Evidence (PMID 22137581; Homo sapiens): Using this approach for ppp1r12c, baiap2, and cdc27, we found that mutation of a single serine to alanine (s452, s366, and s379 respectively) resulted in almost a complete loss of ampk phosphorylation in these proteins. Termination of irsp53 function is suggested to occur following cdc42 dissociation, kinase phosphorylation of t340 and t360, and subsequent 14-3-3 binding, which competes for sh3 partners, thus allowing filopodial retraction
  Evidence (PMID 19933840; Homo sapiens): Using this approach for ppp1r12c, baiap2, and cdc27, we found that mutation of a single serine to alanine (s452, s366, and s379 respectively) resulted in almost a complete loss of ampk phosphorylation in these proteins. Termination of irsp53 function is suggested to occur following cdc42 dissociation, kinase phosphorylation of t340 and t360, and subsequent 14-3-3 binding, which competes for sh3 partners, thus allowing filopodial retraction